Caption: Two routes of inorganic phosphate entry into cell catabolism under glycolysis-overflow conditions induced by TPS1 deletion. (1) Glyceraldehyde dehydrogenase reaction consumes Pi and induces upstream fructose-1,6-bisphosphate processing. This route is expected to alleviate glycolytic block. (2) ATP synthesis via oxidative phosphorylation (OxPhos) consumes Pi; this route can aggravate glycolytic block because ATP contributes to the carbohydrate phosphorylation in the upper glycolysis and drives the synthesis of fructose-1,6-bisphosphate. Uncouplers inhibit the second pathway and, therefore, may increase the assimilation of Pi via the first route.
Paper: Lipophilic Cations Rescue the Growth of Yeast under the Conditions of Glycolysis Overflow. Svyatoslav S. Sokolov, et al. Biomolecules. 2020 Sep;10(9):1345. PMC7563754, Figure 1
Pathway figure: Two routes of inorganic phosphate entry into cell catabolism under glycolysis-overflow conditions induced by TPS1 deletion
